L-valine biosynthesis in Desulfovibrio desulfuricans (strain ATCC 27774 / DSM 6949 / MB)

Class: Amino-acid biosynthesis

Sub-pathway: L-valine from pyruvate
Step 2 of 4: Ketol-acid reductoisomerase (NADP(+)), gene ilvC (Ddes_1905), UniProt B8J2E2, EC 1.1.1.86
  (2R)-2,3-dihydroxy-3-methylbutanoate + NADP(+) = (2S)-2-acetolactate + NADPH + H(+) [RHEA:22068]
  (2R,3R)-2,3-dihydroxy-3-methylpentanoate + NADP(+) = (S)-2-ethyl-2-hydroxy-3-oxobutanoate + NADPH + H(+) [RHEA:13493]
  Cofactors: Mg(2+)
  Function: Involved in the biosynthesis of branched-chain amino acids (BCAA). Catalyzes an alkyl-migration followed by a ketol-acid reduction of (S)-2-acetolactate (S2AL) to yield (R)-2,3-dihydroxy-isovalerate. In the isomerase reaction, S2AL is rearranged via a Mg-dependent methyl migration to produce 3-hydroxy-3-methyl-2-ketobutyrate (HMKB). In the reductase reaction, this 2-ketoacid undergoes a metal-dependent reduction by NADPH to yield (R)-2,3-dihydroxy-isovalerate.
  Evidence for the pathway: by sequence model
